Events in order:
1. Key event: Increase, Energetic demands and therefore metabolic stress [individual level]
2. Key event: Increased, Appetite and hunger [individual level]
3. Key event: Abnormal, Foraging activity and behavior [individual level]
4. Adverse outcome: Decrease, Number of worker bees [population level]
5. Adverse outcome: Death/Failure, Colony [population level]

Causal links:
- Increase, Energetic demands and therefore metabolic stress -> Increased, Appetite and hunger (adjacent)
- Increased, Appetite and hunger -> Abnormal, Foraging activity and behavior (adjacent)
- Abnormal, Foraging activity and behavior -> Decrease, Number of worker bees (adjacent)
- Decrease, Number of worker bees -> Death/Failure, Colony (adjacent)

Taxa (evidence): Honey bee

Name: Increased metabolic stress contributes to abnormal foraging and leads to colony loss/failure
Adverse outcome pathway 81, AOP-Wiki. Short name: Metabolic stress - Colony loss